# pdhb-1, Protein PDHB-1 (Caenorhabditis elegans)

Lipid-related gene in the LIPID MAPS Proteome Database (LMP007866). Gene ID 177108. UniProt O44451.

Synonyms: CELE_C04C3.3
Catalytic Activity: Pyruvate + [dihydrolipoyllysine-residue acetyltransferase] lipoyllysine = [dihydrolipoyllysine-residue acetyltransferase] S-acetyldihydrolipoyllysine + CO(2).
Cofactor: Name=thiamine diphosphate; Xref=ChEBI:CHEBI:58937; Evidence= ;
Function: The pyruvate dehydrogenase complex catalyzes the overall conversion of pyruvate to acetyl-CoA and CO(2). It contains multiple copies of three enzymatic components: pyruvate dehydrogenase (E1), dihydrolipoamide acetyltransferase (E2) and lipoamide dehydrogenase (E3) (By similarity).
Subcellular Location: Mitochondrion matrix .
Subunit: Tetramer of 2 alpha and 2 beta subunits.
GO function: pyruvate dehydrogenase (acetyl-transferring) activity (IEA)
GO process: acetyl-CoA biosynthetic process from pyruvate (IEA); glycolytic process (IEA)
GO component: mitochondrion (IDA)
Domains: Pyruvate dehydrogenase E1 component subunit beta; Thiamin diphosphate-binding fold; Transketolase, C-terminal; Transketolase, C-terminal/Pyruvate-ferredoxin oxidoreductase, domain II; Transketolase-like, pyrimidine-binding domain